Transport systems of one family in the Transporter Classification Database (Recognized transporters of unknown biochemical mechanism).

The tRNA nuclear export machinery, t-Exporter. Includes UTP8, a tRNA-binding protein, Los1 and Msn5/ two tRNA export receptors (Strub et al., 2007). Phosphate-dependent nuclear export via a non-classical NES class recognized by exportin Msn5 has been reported (Fung et al. 2025).
  Example: tRNA Exporter of Saccharomyces cerevisiae 1. t-UTP8 (P53276) 2. Exportin T (Los1; karyopherin-β) (P33418) 3. Msn5 (P52918) 4. GTP-binding nucleolus protein, GSP1/CNR1 (P32835) [Yeast]
  Substrates: protein, transfer RNA
  Proteins: GSP1 (P32835) - GTP-binding nuclear protein GSP1/CNR1 - Saccharomyces cerevisiae (strain ATCC 204508 / S288c) (Baker's yeast) - Nucleus; LOS1 (P33418) - Exportin-T - Saccharomyces cerevisiae (strain ATCC 204508 / S288c) (Baker's yeast) - Nucleus; MSN5 (P52918) - Protein MSN5 - Saccharomyces cerevisiae (strain ATCC 204508 / S288c) (Baker's yeast) - Nucleus; UTP8 (P53276) - U3 small nucleolar RNA-associated protein 8 - Saccharomyces cerevisiae (strain ATCC 204508 / S288c) (Baker's yeast) - Nucleus
  Structures: 2X19, 3ICQ, 3M1I, 3WYG, 5WLC, 6KE6, 6LQP, 6LQQ, 6LQR, 6LQS, 6LQU, 6LQV, 6ND4
  PMIDs: 9169869, 12068309, 12794079, 14562106, 15489292, 17563356, 18407956, 8366091, 8196765, 7363329, 3031485, 8641292, 8725220, 9802895, 9774653, 9971735, 10727409, 10766739, 10713174, 14640976, 16040803, 15905365, 17544521, 18045534, 17203074, 17634288, 9169867, 7687541, 8455603, 9169871, 17322287, 7895733, 8896453, 11589573, 14729571

Substrates: protein, transfer RNA

This is The Nuclear t-RNA exporter (tRNA-E) Family (TC 9.A.50).